MNXR151072: S-adenosyl-L-methionine:8-ethyl-12-methyl-3-vinylbacteriochlorophyllide-d C-12(1)-methyltransferase

Reaction: S-adenosyl-L-homocysteine + 8,12-diethyl-3-vinylbacteriochlorophyllide d + H(+) = S-adenosyl-L-methionine + 8-ethyl-12-methyl-3-vinylbacteriochlorophyllide d
Mass and charge balanced.
Compounds:
- S-adenosyl-L-homocysteine (MNXM1102167; chebi:57856), C14H20N6O5S, charge 0, SMILES NC1=NC=NC2=C1N=CN2[C@@H]1O[C@H](CSCC[C@H]([NH3+])C(=O)[O-])[C@@H](O)[C@H]1O
- 8,12-diethyl-3-vinylbacteriochlorophyllide d (MNXM162403; chebi:90964), C34H33MgN4O3, charge -1, SMILES C=CC1=C(C)C2=CC3=[N+]4C(=C5CC(=O)C6=C5N5C(=C6CC)C=C6C(CC)=C(C)C7=[N+]6[Mg-2]54N2C1=C7)[C@@H](CCC(=O)[O-])[C@@H]3C
- H(+) (MNXM1; mnx:PROTON), H, charge 1, SMILES [H+]
- S-adenosyl-L-methionine (MNXM1363767; chebi:59789), C15H23N6O5S, charge 1, SMILES C[S+](CC[C@H]([NH3+])C(=O)[O-])C[C@H]1O[C@@H](N2C=NC3=C2N=CN=C3N)[C@H](O)[C@@H]1O
- 8-ethyl-12-methyl-3-vinylbacteriochlorophyllide d (MNXM726001; chebi:90963), C33H31MgN4O3, charge -1, SMILES C=CC1=C(C)C2=CC3=[N+]4C(=C5CC(=O)C6=C5N5C(=C6C)C=C6C(CC)=C(C)C7=[N+]6[Mg-2]54N2C1=C7)[C@@H](CCC(=O)[O-])[C@@H]3C
EC numbers: 2.1.1.331 (bacteriochlorophyllide d C-12(1)-methyltransferase)

The same reaction in each source database:
- KEGG R11507 (S-adenosyl-L-methionine:8-ethyl-12-methyl-3-vinylbacteriochlorophyllide-d C-12(1)-methyltransferase): 8-Ethyl-12-methyl-3-vinylbacteriochlorophyllide d + S-Adenosyl-L-methionine <=> 8,12-Diethyl-3-vinylbacteriochlorophyllide d + S-Adenosyl-L-homocysteine
- Rhea 49168: 8-ethyl-12-methyl-3-vinylbacteriochlorophyllide d + S-adenosyl-L-methionine = 8,12-diethyl-3-vinylbacteriochlorophyllide d + S-adenosyl-L-homocysteine + H(+)
